Organism: Chlamydia muridarum (strain MoPn / Nigg)

Sub-pathway: isopentenyl diphosphate from 1-deoxy-D-xylulose 5-phosphate
Step 1 of 6: 1-deoxy-D-xylulose 5-phosphate reductoisomerase, gene dxr (TC_0343), UniProt Q9PKW8, EC 1.1.1.267
  1-deoxy-D-xylulose 5-phosphate + NADPH + H(+) => 2-C-methyl-D-erythritol 4-phosphate + NADP(+) [RHEA:13717]
  Cofactors: Mg(2+), Mn(2+)
  Evidence for the pathway: by sequence model
Step 2 of 6: 2-C-methyl-D-erythritol 4-phosphate cytidylyltransferase, gene ispD (TC_0747), UniProt Q9PJT1, EC 2.7.7.60
  2-C-methyl-D-erythritol 4-phosphate + CTP + H(+) = 4-CDP-2-C-methyl-D-erythritol + diphosphate [RHEA:13429]
  Function: Catalyzes the formation of 4-diphosphocytidyl-2-C-methyl-D-erythritol from CTP and 2-C-methyl-D-erythritol 4-phosphate (MEP).
  Evidence for the pathway: by sequence model
Step 3 of 6: 4-diphosphocytidyl-2-C-methyl-D-erythritol kinase, gene ispE (TC_0187), UniProt Q9PLC0, EC 2.7.1.148
  4-CDP-2-C-methyl-D-erythritol + ATP = 4-CDP-2-C-methyl-D-erythritol 2-phosphate + ADP + H(+) [RHEA:18437]
  Evidence for the pathway: by sequence model
Step 4 of 6: 2-C-methyl-D-erythritol 2,4-cyclodiphosphate synthase, gene ispF (TC_0718), UniProt Q9PJV8, EC 4.6.1.12
  4-CDP-2-C-methyl-D-erythritol 2-phosphate = 2-C-methyl-D-erythritol 2,4-cyclic diphosphate + CMP [RHEA:23864]
  Cofactors: a divalent metal cation
  Evidence for the pathway: by sequence model
Step 5 of 6: 4-hydroxy-3-methylbut-2-en-1-yl diphosphate synthase (flavodoxin), gene ispG (TC_0327), UniProt Q9PKY3, EC 1.17.7.3
  (2E)-4-hydroxy-3-methylbut-2-enyl diphosphate + oxidized [flavodoxin] + H2O + 2 H(+) = 2-C-methyl-D-erythritol 2,4-cyclic diphosphate + reduced [flavodoxin] [RHEA:43604]
  Cofactors: [4Fe-4S] cluster
  Evidence for the pathway: by sequence model
Step 6 of 6: 4-hydroxy-3-methylbut-2-enyl diphosphate reductase, gene ispH (TC_0249), UniProt Q9PL59, EC 1.17.7.4
  isopentenyl diphosphate + 2 oxidized [2Fe-2S]-[ferredoxin] + H2O = (2E)-4-hydroxy-3-methylbut-2-enyl diphosphate + 2 reduced [2Fe-2S]-[ferredoxin] + 2 H(+) [RHEA:24488]
  dimethylallyl diphosphate + 2 oxidized [2Fe-2S]-[ferredoxin] + H2O = (2E)-4-hydroxy-3-methylbut-2-enyl diphosphate + 2 reduced [2Fe-2S]-[ferredoxin] + 2 H(+) [RHEA:24825]
  Cofactors: [4Fe-4S] cluster
  Evidence for the pathway: by sequence model

Pathway: isopentenyl diphosphate biosynthesis via DXP pathway (isoprenoid biosynthesis) in Chlamydia muridarum (strain MoPn / Nigg).
